Reaction: nitric oxide + NADP(+) + L-citrulline + H2O = N(5)-[(Z)-amino(hydroxyimino)methyl]ornithine + O2 + NADPH
Not balanced or not checked.
Compounds:
- nitric oxide (MNXM1107902; chebi:16480), NO, charge 0, SMILES [N]=O
- NADP(+) (MNXM5; chebi:58349), C21H25N7O17P3, charge -3, SMILES NC(=O)C1=CC=C[N+]([C@@H]2O[C@H](COP(=O)([O-])OP(=O)([O-])OC[C@H]3O[C@@H](N4C=NC5=C4N=CN=C5N)[C@H](OP(=O)([O-])[O-])[C@@H]3O)[C@@H](O)[C@H]2O)=C1
- L-citrulline (MNXM732471; chebi:57743), C6H13N3O3, charge 0, SMILES NC(=O)NCCC[C@H]([NH3+])C(=O)[O-]
- H2O (WATER; mnx:WATER), H2O, charge 0, SMILES [H]O[H]
- N(5)-[(Z)-amino(hydroxyimino)methyl]ornithine (MNXM727823; chebi:7101), C6H14N4O3, charge 0, SMILES N/C(=N/O)NCCCC(N)C(=O)O
- O2 (MNXM735438; chebi:15379), O2, charge 0, SMILES O=O
- NADPH (MNXM738702; chebi:57783), C21H26N7O17P3, charge -4, SMILES NC(=O)C1=CN([C@@H]2O[C@H](COP(=O)([O-])OP(=O)([O-])OC[C@H]3O[C@@H](N4C=NC5=C4N=CN=C5N)[C@H](OP(=O)([O-])[O-])[C@@H]3O)[C@@H](O)[C@H]2O)C=CC1

The same reaction in each source database:
- BiGG: L-Citrulline + H+ + H2O H2O + Nicotinamide adenine dinucleotide phosphate + Nitric oxide = Nicotinamide adenine dinucleotide phosphate - reduced + O2 O2 + N-(omega)-Hydroxyarginine

Names: Nitric Oxide Synthase (No Forming)

Source identifiers: BiGG NOS2_2
MetaNetX MNXR159791
